Organism: Pseudomonas aeruginosa PAO1
Source: RegPrecise 3
Regulator type: Transcription factor
Regulation mode: repressor
Size: 5 genes in 2 operons
Method: comparative genomics reconstruction; positions are relative to the first gene's start codon

Regulated operons:
- xdhA-xdhB-xdhC-guaD. Sites: GACTGACCTACAGGTCAAAA at -163 (score 4.1); ATTTGACTCAAAAGTCAGTT at -139 (score 5.4). Genes: xdhA (PA1524): Xanthine dehydrogenase, iron-sulfur cluster and FAD-binding subunit A (1.17.1.4); xdhB (PA1523): Xanthine dehydrogenase, molybdenum binding subunit (EC 1.17.1.4); xdhC (PA1522): XdhC protein (assists in molybdopterin insertion into xanthine dehydrogenase); guaD (PA1521): Guanine deaminase (EC 3.5.4.3).
- pbuT. Site: TCTTGACCCAGAGGTCAGAA at -115 (score 5.8). Genes: pbuT (PA1519): Xanthine/uracil permease.

Regulon: RutR3 regulon
Biological process: Pyrimidine utilization
Effector: Uracil
Regulator family: TetR
Regulator locus tag: PA1504
Regulog: RutR3 - Pseudomonadaceae
